EC 3.4.22.59: caspase-6

Reaction catalysed:
- Strict requirement for Asp at position P1 and has a preferred cleavage sequence of Val-Glu-His-Asp-|-
Other names: apoptotic protease Mch-2; CASP-6; Mch2
Comments:
- Caspase-6 is an effector/executioner caspase, as are caspase-3 (EC 3.4.22.56) and caspase-7 (EC 3.4.22.60).
- These caspases are responsible for the proteolysis of the majority of cellular polypeptides, [e.g. poly(ADP-ribose) polymerase (PARP)], which lead to the apoptotic phenotype.
- Caspase-6 can cleave its prodomain to produce mature caspase-6, which directly activates caspase-8 (EC 3.4.22.61) and leads to cytochrome c release from the mitochondria; the release of cytochrome c, which is an essential component of the intrinsic apoptosis pathway.
- Can also cleave and inactivate lamins, the intermediate filament scaffold proteins of the nuclear envelope, leading to nuclear fragementation in the final phases of apoptosis.
- Belongs to peptidase family C14.
Class: Hydrolases (EC 3.-.-.-) > Acting on peptide bonds (peptidases) (EC 3.4.-.-) > Cysteine endopeptidases (EC 3.4.22.-)

Swiss-Prot proteins (5 in 5 organisms):
- Bos taurus (Bovine): CASP6 (Q3T0P5)
- Gallus gallus (Chicken): CASP6 (A0A1D5PPP7)
- Homo sapiens (Human): CASP6 (P55212)
- Mus musculus (Mouse): Casp6 (O08738)
- Rattus norvegicus (Rat): Casp6 (O35397)
